Phospholipid metabolism in Homo sapiens (Human) (part 1 of 2)

Class: Lipid metabolism

Member: Lysophosphatidylcholine acyltransferase 1, gene LPCAT1, UniProt Q8NF37, EC 2.3.1.23, 2.3.1.51, 2.3.1.25, 2.3.1.67
  a 1-acyl-sn-glycero-3-phosphocholine + an acyl-CoA = a 1,2-diacyl-sn-glycero-3-phosphocholine + CoA [RHEA:12937] PMID:18156367, PMID:21498505
  a 1-acyl-sn-glycero-3-phosphate + an acyl-CoA = a 1,2-diacyl-sn-glycero-3-phosphate + CoA [RHEA:19709]
  a 1-O-alkyl-sn-glycero-3-phosphocholine + acetyl-CoA = a 1-O-alkyl-2-acetyl-sn-glycero-3-phosphocholine + CoA [RHEA:18461]
  a 1-O-(1Z-alkenyl)-sn-glycero-3-phosphocholine + an acyl-CoA = a 1-O-(1Z-alkenyl)-2-acyl-sn-glycero-3-phosphocholine + CoA [RHEA:10344]
  1-acyl-sn-glycero-3-phospho-(1'-sn-glycerol) + an acyl-CoA => a 1,2-diacyl-sn-glycero-3-phospho-(1'-sn-glycerol) + CoA [RHEA:33203]
  1-hexadecanoyl-sn-glycero-3-phosphocholine + (9Z)-octadecenoyl-CoA => 1-hexadecanoyl-2-(9Z-octadecenoyl)-sn-glycero-3-phosphocholine + CoA [RHEA:35991] PMID:21498505
  1-hexadecanoyl-sn-glycero-3-phosphocholine + hexadecanoyl-CoA => 1,2-dihexadecanoyl-sn-glycero-3-phosphocholine + CoA [RHEA:35983]
  1-O-hexadecyl-sn-glycero-3-phosphocholine + hexadecanoyl-CoA => 1-O-hexadecyl-2-hexadecanoyl-sn-glycero-3-phosphocholine + CoA [RHEA:37811]
  a 1-O-(1Z-alkenyl)-sn-glycero-3-phosphocholine + hexadecanoyl-CoA => 1-O-(1Z)-alkenyl-2-hexadecanoyl-sn-glycero-3-phosphocholine + CoA [RHEA:37819]
  1-hexadecanoyl-sn-glycero-3-phospho-(1'-sn-glycerol) + hexadecanoyl-CoA => 1,2-dihexadecanoyl-sn-glycero-3-phospho-(1'-sn-glycerol) + CoA [RHEA:35851]
  1-dodecanoyl-sn-glycero-3-phosphocholine + hexadecanoyl-CoA => 1-dodecanoyl-2-hexadecanoyl-sn-glycero-3-phosphocholine + CoA [RHEA:37511]
  1-tetradecanoyl-sn-glycero-3-phosphocholine + hexadecanoyl-CoA => 1-tetradecanoyl-2-hexadecanoyl-sn-glycero-3-phosphocholine + CoA [RHEA:37655]
  1-O-octadecyl-sn-glycero-3-phosphocholine + hexadecanoyl-CoA => 1-O-octadecyl-2-hexadecanoyl-sn-glycero-3-phosphocholine + CoA [RHEA:37839]
  1-octadecanoyl-sn-glycero-3-phosphocholine + hexadecanoyl-CoA => 1-octadecanoyl-2-hexadecanoyl-sn-glycero-3-phosphocholine + CoA [RHEA:37527]
  1-(9Z-octadecenoyl)-sn-glycero-3-phosphocholine + hexadecanoyl-CoA => 1-(9Z-octadecenoyl)-2-hexadecanoyl-sn-glycero-3-phosphocholine + CoA [RHEA:37383]
  1-eicosanoyl-sn-glycero-3-phosphocholine + hexadecanoyl-CoA => 1-eicosanoyl-2-hexadecanoyl-sn-glycero-3-phosphocholine + CoA [RHEA:37843]
  hexanoyl-CoA + 1-hexadecanoyl-sn-glycero-3-phosphocholine => 1-hexadecanoyl-2-hexanoyl-sn-glycero-3-phosphocholine + CoA [RHEA:37855]
  octanoyl-CoA + 1-hexadecanoyl-sn-glycero-3-phosphocholine => 1-hexadecanoyl-2-octanoyl-sn-glycero-3-phosphocholine + CoA [RHEA:37859]
  decanoyl-CoA + 1-hexadecanoyl-sn-glycero-3-phosphocholine => 1-hexadecanoyl-2-decanoyl-sn-glycero-3-phosphocholine + CoA [RHEA:37863]
  dodecanoyl-CoA + 1-hexadecanoyl-sn-glycero-3-phosphocholine => 1-hexadecanoyl-2-dodecanoyl-sn-glycero-3-phosphocholine + CoA [RHEA:37515]
  tetradecanoyl-CoA + 1-hexadecanoyl-sn-glycero-3-phosphocholine => 1-hexadecanoyl-2-tetradecanoyl-sn-glycero-3-phosphocholine + CoA [RHEA:37867]
  (9Z,12Z)-octadecadienoyl-CoA + 1-hexadecanoyl-sn-glycero-3-phosphocholine => 1-hexadecanoyl-2-(9Z,12Z-octadecadienoyl)-sn-glycero-3-phosphocholine + CoA [RHEA:35995]
  (4Z,7Z,10Z,13Z,16Z,19Z)-docosahexaenoyl-CoA + 1-hexadecanoyl-sn-glycero-3-phosphocholine => 1-hexadecanoyl-2-(4Z,7Z,10Z,13Z,16Z,19Z-docosahexaenoyl)-sn-glycero-3-phosphocholine + CoA [RHEA:37475]
  1-hexadecanoyl-sn-glycero-3-phosphocholine + acetyl-CoA => 1-hexadecanoyl-2-acetyl-sn-glycero-3-phosphocholine + CoA [RHEA:37703]
  eicosanoyl-CoA + 1-hexadecanoyl-sn-glycero-3-phosphocholine => 1-hexadecanoyl-2-eicosanoyl-sn-glycero-3-phosphocholine + CoA [RHEA:43264]
  1-O-hexadecyl-sn-glycero-3-phosphocholine + acetyl-CoA => 1-O-hexadecyl-2-acetyl-sn-glycero-3-phosphocholine + CoA [RHEA:37719]
  a 1-acyl-sn-glycero-3-phosphocholine + hexadecanoyl-CoA => 1-acyl-2-hexadecanoyl-sn-glycero-3-phosphocholine + CoA [RHEA:37803]
  a 1-acyl-sn-glycero-3-phosphate + hexadecanoyl-CoA => 1-acyl-2-hexadecanoyl-sn-glycero-3-phosphate + CoA [RHEA:33315]
  1-acyl-sn-glycero-3-phospho-(1'-sn-glycerol) + hexadecanoyl-CoA => 1-acyl-2-hexadecanoyl-sn-glycero-3-phospho-(1'-sn-glycerol) + CoA [RHEA:37807]
  Location: Endoplasmic reticulum membrane; Single-pass type II membrane protein. Golgi apparatus membrane; Single-pass type II membrane protein. Cell membrane; Single-pass type II membrane protein. Lipid droplet
  Function: Exhibits acyltransferase activity (PubMed:18156367, PubMed:21498505). Exhibits acetyltransferase activity (By similarity). Activity is calcium-independent (By similarity). Catalyzes the conversion of lysophosphatidylcholine (1-acyl-sn-glycero-3-phosphocholine or LPC) into phosphatidylcholine (1,2-diacyl-sn-glycero-3-phosphocholine or PC) (PubMed:18156367, PubMed:21498505). Catalyzes the conversion 1-acyl-sn-glycerol-3-phosphate (lysophosphatidic acid or LPA) into 1,2-diacyl-sn-glycerol-3-phosphate (phosphatidic acid or PA) by incorporating an acyl moiety at the sn-2 position of the glycerol backbone (By similarity). Displays a clear preference for saturated fatty acyl-CoAs, and 1-myristoyl or 1-palmitoyl LPC as acyl donors and acceptors, respectively (By similarity). Involved in platelet-activating factor (PAF) biosynthesis by catalyzing the conversion of the PAF precursor, 1-O-alkyl-sn-glycero-3-phosphocholine (lyso-PAF) into 1-O-alkyl-2-acetyl-sn-glycero-3-phosphocholine (PAF) (By similarity). May synthesize phosphatidylcholine in pulmonary surfactant, thereby playing a pivotal role in respiratory physiology (By similarity). Involved in the regulation of lipid droplet number and size (PubMed:25491198).
  Evidence for the pathway: experimental (PMID:21498505)
Member: Lysophosphatidylcholine acyltransferase 2, gene LPCAT2, UniProt Q7L5N7, EC 2.3.1.23, 2.3.1.51, 2.3.1.25, 2.3.1.67
  a 1-acyl-sn-glycero-3-phosphocholine + an acyl-CoA = a 1,2-diacyl-sn-glycero-3-phosphocholine + CoA [RHEA:12937] PMID:21498505
  a 1-O-alkyl-sn-glycero-3-phosphocholine + acetyl-CoA = a 1-O-alkyl-2-acetyl-sn-glycero-3-phosphocholine + CoA [RHEA:18461] PMID:17182612
  a 1-acyl-sn-glycero-3-phosphate + an acyl-CoA = a 1,2-diacyl-sn-glycero-3-phosphate + CoA [RHEA:19709] PMID:20363836
  a 1-O-(1Z-alkenyl)-sn-glycero-3-phosphocholine + an acyl-CoA = a 1-O-(1Z-alkenyl)-2-acyl-sn-glycero-3-phosphocholine + CoA [RHEA:10344]
  1-hexadecanoyl-sn-glycero-3-phosphate + (9Z)-octadecenoyl-CoA => 1-hexadecanoyl-2-(9Z-octadecenoyl)-sn-glycero-3-phosphate + CoA [RHEA:33187] PMID:20363836
  1-(9Z-octadecenoyl)-sn-glycero-3-phosphate + (9Z)-octadecenoyl-CoA => 1,2-di-(9Z-octadecenoyl)-sn-glycero-3-phosphate + CoA [RHEA:37131] PMID:20363836
  1-(9Z-octadecenoyl)-sn-glycero-3-phosphate + hexadecanoyl-CoA => 1-(9Z)-octadecenoyl-2-hexadecanoyl-sn-glycero-3-phosphate + CoA [RHEA:37143] PMID:20363836
  1-heptadecanoyl-sn-glycero-3-phosphate + (9Z)-octadecenoyl-CoA => 1-heptadecanoyl-2-(9Z)-octadecenoyl-sn-glycero-3-phosphate + CoA [RHEA:37151] PMID:20363836
  1-octadecanoyl-sn-glycero-3-phosphate + (9Z)-octadecenoyl-CoA => 1-octadecanoyl-2-(9Z-octadecenoyl)-sn-glycero-3-phosphate + CoA [RHEA:37163] PMID:20363836
  heptadecanoyl-CoA + 1-(9Z-octadecenoyl)-sn-glycero-3-phosphate => 1-(9Z)-octadecenoyl-2-heptadecanoyl-sn-glycero-3-phosphate + CoA [RHEA:37155] PMID:20363836
  1-(9Z-octadecenoyl)-sn-glycero-3-phosphate + (9Z,12Z)-octadecadienoyl-CoA => 1-(9Z)-octadecenoyl-2-(9Z,12Z)-octadecadienoyl-sn-glycero-3-phosphate + CoA [RHEA:37159] PMID:20363836
  1-(9Z-octadecenoyl)-sn-glycero-3-phosphate + tetradecanoyl-CoA => 1-(9Z)-octadecenoyl-2-tetradecanoyl-sn-glycero-3-phosphate + CoA [RHEA:37171] PMID:20363836
  pentadecanoyl-CoA + 1-(9Z-octadecenoyl)-sn-glycero-3-phosphate => 1-(9Z)-octadecenoyl-2-pentadecanoyl-sn-glycero-3-phosphate + CoA [RHEA:37175] PMID:20363836
  nonadecanoyl-CoA + 1-(9Z-octadecenoyl)-sn-glycero-3-phosphate => 1-(9Z)-octadecenoyl-2-nonadecanoyl-sn-glycero-3-phosphate + CoA [RHEA:37595] PMID:20363836
  1-hexadecanoyl-sn-glycero-3-phosphocholine + (9Z)-octadecenoyl-CoA => 1-hexadecanoyl-2-(9Z-octadecenoyl)-sn-glycero-3-phosphocholine + CoA [RHEA:35991] PMID:21498505
  1-O-hexadecyl-sn-glycero-3-phosphocholine + acetyl-CoA => 1-O-hexadecyl-2-acetyl-sn-glycero-3-phosphocholine + CoA [RHEA:37719] PMID:17182612
  1-O-octadecyl-sn-glycero-3-phosphocholine + acetyl-CoA => 1-O-octadecyl-2-acetyl-sn-glycero-3-phosphocholine + CoA [RHEA:37699]
  1-hexadecanoyl-sn-glycero-3-phosphocholine + acetyl-CoA => 1-hexadecanoyl-2-acetyl-sn-glycero-3-phosphocholine + CoA [RHEA:37703]
  1-octadecanoyl-sn-glycero-3-phosphocholine + acetyl-CoA => 1-octadecanoyl-2-acetyl-sn-glycero-3-phosphocholine + CoA [RHEA:37707]
  a 1-O-(1Z-alkenyl)-sn-glycero-3-phosphocholine + acetyl-CoA => 1-O-(1Z)-alkenyl-2-acetyl-sn-glycero-3-phosphocholine + CoA [RHEA:37711]
  1-O-octadecyl-sn-glycero-3-phosphocholine + (5Z,8Z,11Z,14Z)-eicosatetraenoyl-CoA => 1-O-octadecyl-2-(5Z,8Z,11Z,14Z)-eicosatetraenoyl-sn-glycero-3-phosphocholine + CoA [RHEA:37747]
  Location: Endoplasmic reticulum membrane; Single-pass type II membrane protein. Golgi apparatus membrane; Single-pass type II membrane protein. Cell membrane; Single-pass type II membrane protein. Lipid droplet
Member: Lysophospholipid acyltransferase 5, gene LPCAT3, UniProt Q6P1A2, EC 2.3.1.-, 2.3.1.23, 2.3.1.n7, 2.3.1.n6
  a 1-acyl-sn-glycero-3-phosphocholine + an acyl-CoA => a 1,2-diacyl-sn-glycero-3-phosphocholine + CoA [RHEA:12937] PMID:18195019, PMID:18772128, PMID:18782225
  a 1-acyl-sn-glycero-3-phosphoethanolamine + an acyl-CoA => a 1,2-diacyl-sn-glycero-3-phosphoethanolamine + CoA [RHEA:32995] PMID:18772128, PMID:18782225
  a 1-acyl-sn-glycero-3-phospho-L-serine + an acyl-CoA => a 1,2-diacyl-sn-glycero-3-phospho-L-serine + CoA [RHEA:33191] PMID:18195019, PMID:18772128, PMID:18782225
  (9Z,12Z)-octadecadienoyl-CoA + a 1-acyl-sn-glycero-3-phosphocholine => 1-acyl-2-(9Z,12Z)-octadecadienoyl-sn-glycero-3-phosphocholine + CoA [RHEA:37563] PMID:18782225
  a 1-acyl-sn-glycero-3-phosphocholine + (5Z,8Z,11Z,14Z)-eicosatetraenoyl-CoA => 1-acyl-2-(5Z,8Z,11Z,14Z-eicosatetraenoyl)-sn-glycero-3-phosphocholine + CoA [RHEA:37559] PMID:18782225
  dodecanoyl-CoA + 1-hexadecanoyl-sn-glycero-3-phosphocholine => 1-hexadecanoyl-2-dodecanoyl-sn-glycero-3-phosphocholine + CoA [RHEA:37515] PMID:18195019
  octadecanoyl-CoA + 1-hexadecanoyl-sn-glycero-3-phosphocholine => 1-hexadecanoyl-2-octadecanoyl-sn-glycero-3-phosphocholine + CoA [RHEA:35987] PMID:18195019
  1-dodecanoyl-sn-glycero-3-phosphocholine + hexadecanoyl-CoA => 1-dodecanoyl-2-hexadecanoyl-sn-glycero-3-phosphocholine + CoA [RHEA:37511] PMID:18195019
  1-tetradecanoyl-sn-glycero-3-phosphocholine + hexadecanoyl-CoA => 1-tetradecanoyl-2-hexadecanoyl-sn-glycero-3-phosphocholine + CoA [RHEA:37655] PMID:18195019
  1-hexadecanoyl-sn-glycero-3-phosphocholine + hexadecanoyl-CoA => 1,2-dihexadecanoyl-sn-glycero-3-phosphocholine + CoA [RHEA:35983] PMID:18195019
  1-octadecanoyl-sn-glycero-3-phosphocholine + hexadecanoyl-CoA => 1-octadecanoyl-2-hexadecanoyl-sn-glycero-3-phosphocholine + CoA [RHEA:37527] PMID:18195019
  1-(9Z-octadecenoyl)-sn-glycero-3-phosphocholine + hexadecanoyl-CoA => 1-(9Z-octadecenoyl)-2-hexadecanoyl-sn-glycero-3-phosphocholine + CoA [RHEA:37383] PMID:18195019, PMID:18772128
  (9Z)-hexadecenoyl-CoA + 1-hexadecanoyl-sn-glycero-3-phosphocholine => 1-hexadecanoyl-2-(9Z-hexadecenoyl)-sn-glycero-3-phosphocholine + CoA [RHEA:37207] PMID:18772128
  1-hexadecanoyl-sn-glycero-3-phosphocholine + (9Z)-octadecenoyl-CoA => 1-hexadecanoyl-2-(9Z-octadecenoyl)-sn-glycero-3-phosphocholine + CoA [RHEA:35991] PMID:18195019, PMID:18772128
  (9Z,12Z)-octadecadienoyl-CoA + 1-hexadecanoyl-sn-glycero-3-phosphocholine => 1-hexadecanoyl-2-(9Z,12Z-octadecadienoyl)-sn-glycero-3-phosphocholine + CoA [RHEA:35995] PMID:18195019, PMID:18772128
  1-dodecanoyl-sn-glycero-3-phosphocholine + (5Z,8Z,11Z,14Z)-eicosatetraenoyl-CoA => 1-dodecanoyl-2-(5Z,8Z,11Z,14Z)-eicosatetraenoyl-sn-glycero-3-phosphocholine + CoA [RHEA:37483]
  (5Z,8Z,11Z,14Z)-eicosatetraenoyl-CoA + 1-hexadecanoyl-sn-glycero-3-phosphocholine => 1-hexadecanoyl-2-(5Z,8Z,11Z,14Z-eicosatetraenoyl)-sn-glycero-3-phosphocholine + CoA [RHEA:35999] PMID:18195019, PMID:18772128
  1-octadecanoyl-sn-glycero-3-phosphocholine + (5Z,8Z,11Z,14Z)-eicosatetraenoyl-CoA => 1-octadecanoyl-2-(5Z,8Z,11Z,14Z-eicosatetraenoyl)-sn-glycero-3-phosphocholine + CoA [RHEA:37479]
  1-eicosanoyl-sn-glycero-3-phosphocholine + (5Z,8Z,11Z,14Z)-eicosatetraenoyl-CoA => 1-eicosanoyl-2-(5Z,8Z,11Z,14Z)-eicosatetraenoyl-sn-glycero-3-phosphocholine + CoA [RHEA:37487]
  1-(9Z-octadecenoyl)-sn-glycero-3-phosphocholine + (9Z)-octadecenoyl-CoA => 1,2-di-(9Z-octadecenoyl)-sn-glycero-3-phosphocholine + CoA [RHEA:37387] PMID:18772128
  1-(9Z-octadecenoyl)-sn-glycero-3-phosphocholine + (9Z,12Z)-octadecadienoyl-CoA => 1-(9Z)-octadecenoyl-2-(9Z,12Z)-octadecadienoyl-sn-glycero-3-phosphocholine + CoA [RHEA:37391] PMID:18772128
  1-(9Z-octadecenoyl)-sn-glycero-3-phosphocholine + (5Z,8Z,11Z,14Z)-eicosatetraenoyl-CoA => 1-(9Z)-octadecenoyl-2-(5Z,8Z,11Z,14Z)-icosatetraenoyl-sn-glycero-3-phosphocholine + CoA [RHEA:37395] PMID:18772128
  a 1-acyl-sn-glycero-3-phosphoethanolamine + (9Z,12Z)-octadecadienoyl-CoA => 1-acyl-2-(9Z,12Z)-octadecadienoyl-sn-glycero-3-phosphoethanolamine + CoA [RHEA:37579] PMID:18782225
  1-(9Z-octadecenoyl)-sn-glycero-3-phosphoethanolamine + (9Z,12Z)-octadecadienoyl-CoA => 1-(9Z)-octadecenoyl-2-(9Z,12Z)-octadecadienoyl-sn-glycero-3-phosphoethanolamine + CoA [RHEA:37503]
  1-(10Z-heptadecenoyl)-sn-glycero-3-phosphoethanolamine + (9Z,12Z)-octadecadienoyl-CoA => 1-(10Z-heptadecenoyl)-2-(9Z,12Z-octadecadienoyl)-sn-glycero-3-phosphoethanolamine + CoA [RHEA:64228]
  a 1-acyl-sn-glycero-3-phosphoethanolamine + (5Z,8Z,11Z,14Z)-eicosatetraenoyl-CoA => 1-acyl-2-(5Z,8Z,11Z,14Z)-eicosatetraenoyl-sn-glycero-3-phosphoethanolamine + CoA [RHEA:37575] PMID:18782225
  1-hexadecanoyl-sn-glycero-3-phosphoethanolamine + (5Z,8Z,11Z,14Z)-eicosatetraenoyl-CoA => 1-hexadecanoyl-2-(5Z,8Z,11Z,14Z-eicosatetraenoyl)-sn-glycero-3-phosphoethanolamine + CoA [RHEA:36023] PMID:18772128
  1-(9Z-octadecenoyl)-sn-glycero-3-phosphoethanolamine + (5Z,8Z,11Z,14Z)-eicosatetraenoyl-CoA => 1-(9Z)-octadecenoyl-2-(5Z,8Z,11Z,14Z)-eicosatetraenoyl-sn-glycero-3-phosphoethanolamine + CoA [RHEA:37495]
  1-(10Z-heptadecenoyl)-sn-glycero-3-phosphoethanolamine + (5Z,8Z,11Z,14Z)-eicosatetraenoyl-CoA => 1-(10Z-heptadecenoyl)-2-(5Z,8Z,11Z,14Z-eicosatetraenoyl)-sn-glycero-3-phosphoethanolamine + CoA [RHEA:64204]
  a 1-O-(1Z-alkenyl)-sn-glycero-3-phosphoethanolamine + (5Z,8Z,11Z,14Z)-eicosatetraenoyl-CoA => 1-O-(1Z)-alkenyl-2-(5Z,8Z,11Z,14Z)-eicosatetraenoyl-sn-glycero-3-phosphoethanolamine + CoA [RHEA:37635]
  a 1-acyl-sn-glycero-3-phospho-L-serine + (9Z,12Z)-octadecadienoyl-CoA => 1-acyl-2-(9Z,12Z-octadecadienoyl)-sn-glycero-3-phospho-L-serine + CoA [RHEA:37567] PMID:18782225
  a 1-acyl-sn-glycero-3-phospho-L-serine + (5Z,8Z,11Z,14Z)-eicosatetraenoyl-CoA => 1-acyl-2-(5Z,8Z,11Z,14Z-eicosatetraenoyl)-sn-glycero-3-phospho-L-serine + CoA [RHEA:37571] PMID:18782225
  1-hexadecanoyl-sn-glycero-3-phospho-L-serine + (9Z)-octadecenoyl-CoA => 1-hexadecanoyl-2-(9Z-octadecenoyl)-sn-glycero-3-phospho-L-serine + CoA [RHEA:37531] PMID:18195019
  1-(9Z-octadecenoyl)-sn-glycero-3-phospho-L-serine + (9Z)-octadecenoyl-CoA => 1,2-di-(9Z)-octadecenoyl-sn-glycero-3-phospho-L-serine + CoA [RHEA:37407]
  1-hexadecanoyl-sn-glycero-3-phospho-L-serine + (9Z,12Z)-octadecadienoyl-CoA => 1-hexadecanoyl-2-(9Z,12Z-octadecadienoyl)-sn-glycero-3-phospho-L-serine + CoA [RHEA:37535] PMID:18195019
  1-(9Z-octadecenoyl)-sn-glycero-3-phospho-L-serine + (9Z,12Z)-octadecadienoyl-CoA => 1-(9Z-octadecenoyl)-2-(9Z,12Z-octadienoyl)-sn-glycero-3-phospho-L-serine + CoA [RHEA:37375] PMID:18772128
  1-hexadecanoyl-sn-glycero-3-phospho-L-serine + (5Z,8Z,11Z,14Z)-eicosatetraenoyl-CoA => 1-hexadecanoyl-2-(5Z,8Z,11Z,14Z-eicosatetraenoyl)-sn-glycero-3-phospho-L-serine + CoA [RHEA:37539] PMID:18195019
  1-(9Z-octadecenoyl)-sn-glycero-3-phospho-L-serine + (5Z,8Z,11Z,14Z)-eicosatetraenoyl-CoA => 1-(9Z-octadecenoyl)-2-(5Z,8Z,11Z,14Z-eicosatetraenoyl)-sn-glycero-3-phospho-L-serine + CoA [RHEA:37379] PMID:18772128
  Regulation: Activity is inhibited by thimerosal.
  Location: Endoplasmic reticulum membrane; Multi-pass membrane protein
  Evidence for the pathway: experimental (PMID:18195019)
Member: Lysophospholipid acyltransferase LPCAT4, gene LPCAT4, UniProt Q643R3, EC 2.3.1.23, 2.3.1.n6, 2.3.1.121, 2.3.1.63, 2.3.1.n7
  a 1-acyl-sn-glycero-3-phosphoethanolamine + an acyl-CoA => a 1,2-diacyl-sn-glycero-3-phosphoethanolamine + CoA [RHEA:32995] PMID:18458083
  a 1-O-(1Z-alkenyl)-sn-glycero-3-phosphoethanolamine + an acyl-CoA => a 1-O-(1Z-alkenyl)-2-acyl-sn-glycero-3-phosphoethanolamine + CoA [RHEA:16245] PMID:18458083
  a 1-acyl-sn-glycero-3-phosphocholine + an acyl-CoA => a 1,2-diacyl-sn-glycero-3-phosphocholine + CoA [RHEA:12937] PMID:18458083
  a 1-acyl-sn-glycero-3-phospho-L-serine + an acyl-CoA => a 1,2-diacyl-sn-glycero-3-phospho-L-serine + CoA [RHEA:33191] PMID:18458083
  a 1-O-alkyl-sn-glycero-3-phosphocholine + an acyl-CoA => a 1-O-alkyl-2-acyl-sn-glycero-3-phosphocholine + CoA [RHEA:23992] PMID:18458083
  a 1-acyl-sn-glycero-3-phosphoethanolamine + octanoyl-CoA => 1-acyl-2-octanoyl-sn-glycero-3-phosphoethanolamine + CoA [RHEA:37775] PMID:18458083
  a 1-acyl-sn-glycero-3-phosphoethanolamine + hexadecanoyl-CoA => 1-acyl-2-hexadecanoyl-sn-glycero-3-phosphoethanolamine + CoA [RHEA:37767] PMID:18458083
  a 1-acyl-sn-glycero-3-phosphoethanolamine + octadecanoyl-CoA => 1-acyl-2-octadecanoyl-sn-glycero-3-phosphoethanolamine + CoA [RHEA:37771] PMID:18458083
  a 1-acyl-sn-glycero-3-phosphoethanolamine + (9Z)-octadecenoyl-CoA => 1-acyl-2-(9Z)-octadecenoyl-sn-glycero-3-phosphoethanolamine + CoA [RHEA:37731] PMID:18458083
  a 1-acyl-sn-glycero-3-phosphoethanolamine + (5Z,8Z,11Z,14Z)-eicosatetraenoyl-CoA => 1-acyl-2-(5Z,8Z,11Z,14Z)-eicosatetraenoyl-sn-glycero-3-phosphoethanolamine + CoA [RHEA:37575] PMID:18458083
  a 1-O-(1Z-alkenyl)-sn-glycero-3-phosphoethanolamine + octanoyl-CoA => 1-O-(1Z)-alkenyl-2-octanoyl-sn-glycero-3-phosphoethanolamine + CoA [RHEA:37763] PMID:18458083
  a 1-O-(1Z-alkenyl)-sn-glycero-3-phosphoethanolamine + hexadecanoyl-CoA => 1-O-(1Z)-alkenyl-2-hexadecanoyl-sn-glycero-3-phosphoethanolamine + CoA [RHEA:37755] PMID:18458083
  a 1-O-(1Z-alkenyl)-sn-glycero-3-phosphoethanolamine + octadecanoyl-CoA => 1-O-(1Z)-alkenyl-2-octadecanoyl-sn-glycero-3-phosphoethanolamine + CoA [RHEA:37759] PMID:18458083
  a 1-O-(1Z-alkenyl)-sn-glycero-3-phosphoethanolamine + (9Z)-octadecenoyl-CoA => 1-O-(1Z)-alkenyl-2-(9Z)-octadecenoyl-sn-glycero-3-phosphoethanolamine + CoA [RHEA:37631] PMID:18458083
  a 1-O-(1Z-alkenyl)-sn-glycero-3-phosphoethanolamine + (5Z,8Z,11Z,14Z)-eicosatetraenoyl-CoA => 1-O-(1Z)-alkenyl-2-(5Z,8Z,11Z,14Z)-eicosatetraenoyl-sn-glycero-3-phosphoethanolamine + CoA [RHEA:37635] PMID:18458083
  a 1-acyl-sn-glycero-3-phosphocholine + hexadecanoyl-CoA => 1-acyl-2-hexadecanoyl-sn-glycero-3-phosphocholine + CoA [RHEA:37803]
  a 1-acyl-sn-glycero-3-phosphocholine + (9Z)-octadecenoyl-CoA => a 1-acyl-2-(9Z)-octadecenoyl-sn-glycero-3-phosphocholine + CoA [RHEA:33359] PMID:18458083
  1-(9Z-octadecenoyl)-sn-glycero-3-phosphocholine + (9Z)-octadecenoyl-CoA => 1,2-di-(9Z-octadecenoyl)-sn-glycero-3-phosphocholine + CoA [RHEA:37387] PMID:41740885
  (4Z,7Z,10Z,13Z,16Z,19Z)-docosahexaenoyl-CoA + 1-hexadecanoyl-sn-glycero-3-phosphocholine => 1-hexadecanoyl-2-(4Z,7Z,10Z,13Z,16Z,19Z-docosahexaenoyl)-sn-glycero-3-phosphocholine + CoA [RHEA:37475]
  1-O-hexadecyl-sn-glycero-3-phosphocholine + (9Z)-octadecenoyl-CoA => 1-O-hexadecyl-2-(9Z)-octadecenoyl-sn-glycero-3-phosphocholine + CoA [RHEA:37783] PMID:18458083
  1-O-hexadecyl-sn-glycero-3-phosphocholine + (5Z,8Z,11Z,14Z)-eicosatetraenoyl-CoA => 1-O-hexadecyl-2-(5Z,8Z,11Z,14Z)-eicosatetraenoyl-sn-glycero-3-phosphocholine + CoA [RHEA:37787] PMID:18458083
  1-hexadecanoyl-sn-glycero-3-phospho-L-serine + (9Z)-octadecenoyl-CoA => 1-hexadecanoyl-2-(9Z-octadecenoyl)-sn-glycero-3-phospho-L-serine + CoA [RHEA:37531] PMID:18458083
  1-octadecanoyl-sn-glycero-3-phospho-(1'-sn-glycerol) + (9Z)-octadecenoyl-CoA => 1-octadecanoyl-2-(9Z-octadecenoyl)-sn-glycero-3-phospho-(1'-sn-glycerol) + CoA [RHEA:37647] PMID:18458083
  1-octadecanoyl-sn-glycero-3-phospho-(1'-sn-glycerol) + (5Z,8Z,11Z,14Z)-eicosatetraenoyl-CoA => 1-octadecanoyl-2-(5Z,8Z,11Z,14Z-eicosatetraenoyl)-sn-glycero-3-phospho-(1'-sn-glycerol) + CoA [RHEA:37779] PMID:18458083
  2-hexadecanoyl-sn-glycero-3-phosphocholine + hexadecanoyl-CoA => 1,2-dihexadecanoyl-sn-glycero-3-phosphocholine + CoA [RHEA:86891] PMID:41740885
  2-(9Z-octadecenoyl)-sn-glycero-3-phosphocholine + hexadecanoyl-CoA => 1-hexadecanoyl-2-(9Z-octadecenoyl)-sn-glycero-3-phosphocholine + CoA [RHEA:74811] PMID:41740885
  2-(9Z-octadecenoyl)-sn-glycero-3-phosphocholine + octadecanoyl-CoA => 1-octadecanoyl-2-(9Z-octadecenoyl)-sn-glycero-3-phosphocholine + CoA [RHEA:74799] PMID:41740885
  2-(9Z-octadecenoyl)-sn-glycero-3-phosphocholine + (9Z)-octadecenoyl-CoA => 1,2-di-(9Z-octadecenoyl)-sn-glycero-3-phosphocholine + CoA [RHEA:86879] PMID:41740885
  2-(9Z-octadecenoyl)-sn-glycero-3-phosphocholine + (9Z,12Z)-octadecadienoyl-CoA => 1-(9Z,12Z-octadecadienoyl)-2-(9Z-octadecenoyl)-sn-glycero-3-phosphocholine + CoA [RHEA:86895] PMID:41740885
  2-(9Z-octadecenoyl)-sn-glycero-3-phosphoethanolamine + (9Z)-octadecenoyl-CoA => 1,2-di-(9Z-octadecenoyl)-sn-glycero-3-phosphoethanolamine + CoA [RHEA:86883] PMID:41740885
  2-(9Z-octadecenoyl)-sn-glycero-3-phospho-L-serine + (9Z)-octadecenoyl-CoA => 1,2-di-(9Z)-octadecenoyl-sn-glycero-3-phospho-L-serine + CoA [RHEA:86887] PMID:41740885
  Location: Endoplasmic reticulum membrane; Multi-pass membrane protein
  Function: Acyl-CoA-dependent lysophospholipid acyltransferase involved in phospholipid remodeling. Displays acyltransferase activity with a subset of lysophospholipids as substrates; converts lysophosphatidylethanolamine to phosphatidylethanolamine, lysophosphatidylcholine to phosphatidycholine, 1-alkenyl-lysophatidylethanolamine to 1-alkenyl-phosphatidylethanolamine, lysophosphatidylglycerol and alkyl-lysophosphatidylcholine to phosphatidylglycerol and alkyl-phosphatidylcholine, respectively (PubMed:18458083, PubMed:41740885). Can use various medium- and long-chain, saturated and unsaturated fatty acyl-CoAs, displaying the highest activity toward unsaturated fatty acyl-CoAs (PubMed:18458083, PubMed:41740885). Catalysis the biosynthesis of atypical phospholipids carrying unsaturated fatty acids esterified at the sn-1 position of the glycerol backbone. Transfers unsaturated fatty acyl chains to the sn-1 position of lysophosphatidylcholines, lysophosphatidylethanolamines and lysophosphatidylserines with lysophosphatidylcholines being the preferred substrates. Contributes to the remodeling of brain phosphatidylcholine species with unsaturated fatty acyl chains such as C18:1, C18:2, C20:4 and C22:6 at the sn-1 position (PubMed:41740885). Has no apparent acyltransferase activity toward lysophosphatidylinositols, lysophosphatidic acids, lysophosphatidylglycerols, glycerol-3-phosphates or diacylglycerols. Has no acetyltransferase activity toward lysoplatelet-activating factor (lyso-PAF) (PubMed:18458083, PubMed:41740885).
  Evidence for the pathway: experimental (PMID:41740885)
